# two-component system, NtrC family, response regulator AtoC
KEGG ortholog K07714
Symbol: atoC

Pathways
- Two-component system (map02020)

Functional classification
- KEGG Orthology (KO) > Brite Hierarchies > Protein families: signaling and cellular processes > Two-component system
- Two-component system > NtrC family > AtoS-AtoC (cPHB biosynthesis)

Genes in model organisms
- Escherichia coli K-12 MG1655: atoC

Cross-references
- COG: COG2204
- GO: 0000156

References
- Kyriakidis DA and Tiligada E. Signal transduction and adaptive regulation through bacterial two-component systems: the Escherichia coli AtoSC paradigm. Amino Acids 37:443-58 (2009) doi:10.1007/s00726-009-0241-z
